cis-3-Chloroallyl aldehyde + H2O <=> cis-3-Chloroacrylic acid + 2 H+
KEGG reaction R05238

## Equation
cis-3-Chloroallyl aldehyde + H2O <=> cis-3-Chloroacrylic acid + 2 H+

## Compounds
* H2O (C00001, H2O)
* H+ (C00080, H)
* cis-3-Chloroacrylic acid (C06615, C3H3ClO2)
* cis-3-Chloroallyl aldehyde (C16348, C3H3ClO)

## Substrate-product pairs
* cis-3-Chloroacrylic acid / cis-3-Chloroallyl aldehyde (RC00218)

## Pathways
* Chloroalkane and chloroalkene degradation (map00625)
* Metabolic pathways (map01100)
* Microbial metabolism in diverse environments (map01120)

## Enzymes
* aldehyde dehydrogenase (NAD+) (EC 1.2.1.3)

## Orthologs
* aldehyde dehydrogenase (NAD+) (ALDH, K00128): human ALDH2, ALDH1B1, ALDH3A2; budding yeast ALD5, HFD1, ALD3, ALD2, ALD4, ALD6; Arabidopsis ALDH2B7, ALDH3H1, ALDH2B4, ALDH22A1, ALDH3I1, ALDH3F1

## Comment
* aldehyde dehydrogenase
